PCSK2: pathway-derived functional interactions
Reactome functional interaction network. Organism: Homo sapiens.

- PCSK2 acts on [catalysis] INS.
- PCSK2 is acted on by [expression control] EGR1.